Caption: a | Trauma-related and sepsis-related tissue damage are examples of complement involvement during severe inflammatory response syndrome. Microbial intruders (sepsis) or cell injury (trauma) lead to massive complement activation and stimulation of immune cells (for example, via the C5a anaphylatoxin). The resulting effector molecules, such as reactive oxygen and nitrogen species (ROS and NOS, respectively), cytokines or the membrane attack complex (MAC), cause additional tissue damage and fuel a vicious hyperinflammatory cycle that may lead to multiple organ failure. Whereas prevention of pattern recognition receptor (PRR)-mediated complement initiation by C1-esterase inhibitor (C1-INH) is currently evaluated in trauma, sepsis trials largely focus on blocking the C5a–C5aR1 signalling axis. b | Complement is a major contributor to transplant-related complications. Ischaemia–reperfusion (I/R) injury during transplantation (but also in stroke or myocardial infarction) triggers the exposure of damage-associated molecular patterns (DAMP) and/or neoantigens (Neo-Ag) that, upon reperfusion, are sensed by the PRR complexes of the lectin pathway and natural antibodies (NAb) via the classical pathway invoking a complement response. Similarly, mismatch with human leukocyte antigen (HL A) or ABO antigens after transplantation leads to pronounced classical pathway activation and may drive antibody-mediated rejection (AMR). In addition, these processes may contribute to immune cell activation and, consequently, to cell-mediated rejection. Therapeutic intervention at the initiation stage (using C1-INH), the amplification loop (using C3 inhibitors of the compstatin family) or at terminal effector pathways (using anti-C5 mAbs) are currently being evaluated.
Paper: Clinical promise of next-generation complement therapeutics. Dimitrios C. Mastellos, et al. Nat Rev Drug Discov. ;18(9):707-729. PMC7340853, F2
Pathway figure: Clinical promise of next-generation complement therapeutics
